Relations of Homo sapiens MIR6741 in Comparative Toxicogenomics Database, through Pathway Commons

MIR6741 is affected by paracetamol [PMID 28545106].